MNXR164829: reaction in the MetaNetX namespace

Reaction: 3-acetyl-(3,5R,7R,8R)-3,5,7,8-tetrahydroxynonanoyl-[BryA polyketide synthase] (MNXM743749) = 3-acetyl-(5R,7R,8R)-5,7,8-trihydroxynon-2-enoyl-[BryA polyketide synthase] (MNXM743750) + H2O (WATER)
Mass and charge balanced.
Compounds:
- 3-acetyl-(3,5R,7R,8R)-3,5,7,8-tetrahydroxynonanoyl-[BryA polyketide synthase] (MNXM743749; metacycM:3-Ac-Tetrahydroxynonanoyl-BryA-PKS), C25H42N3O15PS*2, charge -2, SMILES [*]N[C@@H](COP(=O)([O-])OCC(C)(C)[C@@H](O)C(=O)NCCC(=O)NCCSC(=O)CC(O)(CC(=O)[O-])C[C@H](O)C[C@@H](O)[C@@H](C)O)C([*])=O
- 3-acetyl-(5R,7R,8R)-5,7,8-trihydroxynon-2-enoyl-[BryA polyketide synthase] (MNXM743750; metacycM:3-Ac-Tri-OH-Nonenoyl-BryA-PKS), C25H40N3O14PS*2, charge -2, SMILES [*]N[C@@H](COP(=O)([O-])OCC(C)(C)[C@@H](O)C(=O)NCCC(=O)NCCSC(=O)/C=C(\CC(=O)[O-])C[C@H](O)C[C@@H](O)[C@@H](C)O)C([*])=O
- H2O (WATER; mnx:WATER), H2O, charge 0, SMILES [H]O[H]
EC numbers: 4.2.1.ca

The same reaction in each source database:
- MetaCyc RXN-20465: 3-acetyl-(3,5R,7R,8R)-3,5,7,8-tetrahydroxynonanoyl-[BryA polyketide synthase] => 3-acetyl-(5R,7R,8R)-5,7,8-trihydroxynon-2-enoyl-[BryA polyketide synthase] + H2O
